MNXR173462: R06081

Reaction: N-acetyl-D-glucosamine (MNXM1105935) = Chitin (MNXM46301) + H2O (WATER)
Not balanced or not checked.
Compounds:
- N-acetyl-D-glucosamine (MNXM1105935; chebi:506227), C8H15NO6, charge 0, SMILES CC(=O)N[C@H]1C(O)O[C@H](CO)[C@@H](O)[C@@H]1O
- Chitin (MNXM46301; seedM:cpd11683)
- H2O (WATER; mnx:WATER), H2O, charge 0, SMILES [H]O[H]
EC numbers: 3.2.1.14 (chitinase)

The same reaction in each source database:
- ModelSEED rxn15578 (R06081): H2O + Chitin = N-Acetyl-D-glucosamine
